A compound

## Reactions
- ATP + [Tyrosine-3-monoxygenase] <=> ADP + this compound (R04275, EC 2.7.11.6)

Name of this compound: Phospho-[tyrosine-3-monoxygenase]
KEGG compound C04214

## Comment
- Generic compound in reaction hierarchy

## Cross-references
- PubChem: 6887
